# Grazoprevir
KEGG drug group DG03051

Class
- Antiviral
- DG03198  Anti-HCV agent
- DG02001  HCV NS3/4A protease inhibitor
- Metabolizing enzyme substrate
- DG01633  CYP3A/CYP3A4 substrate
- Metabolizing enzyme inhibitor
- DG02852  CYP3A/CYP3A4 inhibitor
- Transporter substrate
- DG01665  ABCB1 substrate
- DG02856  SLCO1B1 substrate
- Transporter inhibitor
- DG02862  ABCG2 inhibitor

Members
- D11565  Grazoprevir (USAN/INN)
- D10639  Grazoprevir (USAN); Grazoprevir hydrate (JAN)

Comment
- ATC code: J05AP11
